A KEGG ortholog group

Functional classification:
KEGG Orthology (KO) > Not Included in Pathway or Brite > Unclassified: metabolism > Energy metabolism

Name of this ortholog: energy-converting hydrogenase A subunit D
KEGG ortholog K14095
Symbol: ehaD

Cross-references:
COG: COG4039

References:
Thauer RK et al. Methanogenic archaea: ecologically relevant differences in energy conservation. Nat Rev Microbiol 6:579-91 (2008) doi:10.1038/nrmicro1931
Tersteegen A and Hedderich R. Methanobacterium thermoautotrophicum encodes two multisubunit membrane-bound [NiFe] hydrogenases. Transcription of the operons and sequence analysis of the deduced proteins. Eur J Biochem 264:930-43 (1999) doi:10.1046/j.1432-1327.1999.00692.x
Anderson I et al. Genomic characterization of methanomicrobiales reveals three classes of methanogens. PLoS One 4:e5797 (2009) doi:10.1371/journal.pone.0005797
